Rubradirin biosynthetic gene cluster (DoBISCUIT) (part 1 of 3)

Organism: Streptomyces rubradiris; strain NRRL 3061 (=NBRC 14000)

Genes, in cluster order
- rubT1 (Rubra_00010, AJ871581 933-1, -): putative ABC transporter ATP-binding protein. 4.3 transport
- rubN2 (Rubra_00020, AJ871581 2157-1141, -): dTDP-glucose 4,6-dehydratase. D-rubranitrose; 2.3 modification addition of sugar moiety; EC 4.2.1.46
  PMID 9387157: Identification of a gene cluster of biosynthetic genes of rubradirin substructures in S. achromogenes var. rubradiris NRRL3061. (Mol Cells. , 1997) PMID 18080113: Biosynthesis of rubradirin as an ansamycin antibiotic from Streptomyces achromogenes var. rubradiris NRRL3061. (Arch Microbiol. , 2008) Curator's comment: [PMID: 9387157](1997) abstract dTDP-D-glucose 4,6-dehydrataseのコンセンサス配列に基づきPCRを設計、S. achromogenes var. rubradirisから産物を得て配列解析している。 --- [PMID: 18080113](2008) Rubradirin生合成clusterの報告。上記論文著者らの続報。 RubN2(338aa): TDP-glucose 4,6-dehydratase Rubradirinの合成のうち、糖部分であるRubranitroseの合成に関与する。 dTDP-D-glucoseの4,6位から脱水反応を行う。 この論文で引用されている論文で実験されていそうだが、Pubmed登録なし。 Yoo JC, Choi JY, Yun SC, Kim CG, Lee JJ, Kim SB, Sohng JK (2000) Sequence analysis and expression of rubN2 as dTDP-Glucose 4,6-dehydratase gene cloned from Streptomyces achromogenes var. rubradiris NRRL 3061, rubradirin producer. J Biochem Mol Biol Biophys 4:313-321
- Rubra_00030 (AJ871581 3502-2741, -): hypothetical protein. 5.4 hypothetical protein
  note: ORF1
  PMID 18080113: Biosynthesis of rubradirin as an ansamycin antibiotic from Streptomyces achromogenes var. rubradiris NRRL3061. (Arch Microbiol. , 2008) Curator's comment: Rubradirin生合成clusterの報告。 ORF1(272aa): Reductase Related Reference ACC O52567 NITE Rifam_00490 PmId PMID 16079331: Identification of tailoring genes involved in the modification of the polyketide backbone of rifamycin B by Amycolatopsis mediterranei S699. (Microbiology. , 2005) Curator's comment: 21st(O52567) 33%, 1e-17 Amycolatopsis mediterranei putative flavin-dependent oxidoreductase [Rifam_00490]hypothetical protein_ORF11 orf11の不活化mutant作成あり。rifamycin B産生に影響しない。
- rubR1 (Rubra_00040, AJ871581 4268-4492, +): putative translation initiation factor IF-1. 4.4 resistance
  PMID 18080113: Biosynthesis of rubradirin as an ansamycin antibiotic from Streptomyces achromogenes var. rubradiris NRRL3061. (Arch Microbiol. , 2008) Curator's comment: Rubradirin生合成clusterの報告。 RubR1(74aa): Translation initiation factor RubradirinはTranslationを阻害することで抗生物質として機能するので、このORFはResistanceに関与していると推測される。 Related Reference ACC P20458 PmId PMID 2496109: ( , ) Curator's comment: Blast 102nd, id68%, 4e-19 Bacillus subtilis_infA Translation initiation factor IF-1 IF1-B-S13-S11-rpoH-L17 gene clusterのクローニング。promoterの解析。
- Rubra_00050 (AJ871581 5629-4625, -): putative F420-dependent glucose-6-phosphate dehydrogenase. 5.1 general function; EC 1.1.98.2
  note: ORF2
  PMID 18080113: Biosynthesis of rubradirin as an ansamycin antibiotic from Streptomyces achromogenes var. rubradiris NRRL3061. (Arch Microbiol. , 2008) Curator's comment: Rubradirin生合成clusterの報告。 ORF2(334aa): Glucose-6-phosphate dehydrogenase Rubradirin生合成における機能未知。 Related Reference ACC O68447 PmId PMID 8631674: Purification of a novel coenzyme F420-dependent glucose-6-phosphate dehydrogenase from Mycobacterium smegmatis. (J Bacteriol. , 1996) PMID 9555906: Molecular analysis of the gene encoding F420-dependent glucose-6-phosphate dehydrogenase from Mycobacterium smegmatis. (J Bacteriol. , 1998) PMID 20075070: Glucose 6-phosphate accumulation in mycobacteria: implications for a novel F420-dependent anti-oxidant defense system. (J Biol Chem. , 2010) Curator's comment: 38th, id68%, 1e-126 Mycobacterium smegmatis_fgd F420-dependent glucose-6-phosphate dehydrogenase(EC 1.1.98.2) --- [PMID: 8631674, 9555906] 電子受容体がNAD,NADPではなくて、F420(8-ヒドロキシ-5-デアザフラビン環を含む補酵素。メタン発酵に用いられる)。 NADPでは不活性であること確かめている。 基質Glc-6P特異性。 NADP-dependent typeも持っている。お互いの遺伝子は相同性ない。どちらをどうやって使い分けているかは、まだ不明。 --- [PMID: 20075070](2010) abstract 6つのMycobacterium sp.における細胞内のG6Pレベルは、E.coliやBacillus megateriumより異常に高い(約17-130倍)。fgd mutantは、酸化ストレスを誘導する細胞外のplumbagin and menadioneを還元する能力に欠陥がある。mycobacteriaにおいて細胞内のG6Pは還元力の源として役立ち、 mycobacteria-specific Fgd-F(420) systemと共に、酸化ストレスに対する防御的役割を果たすことが示唆される。
- rubP6 (Rubra_00060, AJ871581 5775-7058, +): putative cytochrome P450. 3.3 modification reduction
  PMID 18080113: Biosynthesis of rubradirin as an ansamycin antibiotic from Streptomyces achromogenes var. rubradiris NRRL3061. (Arch Microbiol. , 2008) Curator's comment: Rubradirin生合成clusterの報告。 Table 1でRubP3となっているがRubP6に相当。 RubP3(427aa): Cytochrome P450 機能は不明だが、アグリコンの形成後、Morpholine ring形成に関与していると推測される。 Related Reference ACC P48635 PmId PMID 8416893: Identification of a Saccharopolyspora erythraea gene required for the final hydroxylation step in erythromycin biosynthesis. (J Bacteriol. , 1993) PMID 7849045: ( , ) Curator's comment: Blast 28th, id41%, 3e-65 Saccharopolyspora erythraea_eryK Erythromycin C-12 hydroxylase(EC 1.14.13.154) --- [PMID: 8416893](1993) Saccharopolyspora erythraea (Streptomyces erythraeus)において、P450 monooxygenase familyに属するEryKが、erythromycin生合成の最終反応の1つであるmacrolactone ringのC-12 hydroxylationに関与していることをeryK変異体を作成して調べている。 --- [PMID: 7849045](1995) 不溶性封入体としてE.coliでEryKを過剰産生し、可溶化、再折りたたみ、active holo-EryK再構築をした。動態確認で、erythromycin Bより1200-1900倍もerythromycin Dを基質として好むことが分かった。 ACC Q2PC42 NITE Rubra_00480 PmId PMID 18080113: Biosynthesis of rubradirin as an ansamycin antibiotic from Streptomyces achromogenes var. rubradiris NRRL3061. (Arch Microbiol. , 2008) Curator's comment: 2nd, id71%, 1e-164 Rubradirin生合成cluster内homolog RubP2: Cytochrome P450 本文に詳細記載なし
- rubA (Rubra_00070, AJ871581 23472-7423, -): polyketide synthase. 1.1 PKS
  modules and substrates: A0; 1 methylmalonyl-CoA; 2 malonyl-CoA; 3 methylmalonyl-CoA
  domain order (lower case is inactive): A - PCP - KS - AT - dh - KR - ACP - KS - AT - ACP - KS - AT - kr - ACP
  PMID 18080113: Biosynthesis of rubradirin as an ansamycin antibiotic from Streptomyces achromogenes var. rubradiris NRRL3061. (Arch Microbiol. , 2008) Curator's comment: Rubradirin生合成clusterの報告。 RubA(5349aa): Polyketide synthase Loading domain: CoA ligase ACP Module1: KS ATmm DH KR ACP Module2: KS Atm ACP Module3: KS Atmm KR* ACP starterは3-amino-5-hydroxybenzoic acid (AHBA) Modules 1, 4, 5, and 6はDH domainを持っているようだが、DH domainのコンセンサス配列はmodule 4以外、どのdomainでも保存されていない。 KR domainsはmodules 1, 3, 4, 5, and 6で検出された。KR domainのコンセンサス配列はmodules 1, 4, and 5で同定され、modules 3 and 6では修飾が見られた。 rubA破壊でrubradirin非産生。
- rubR2 (Rubra_00080, AJ871581 23695-24459, +): putative acetyltransferase. 5.1 general function
  PMID 18080113: Biosynthesis of rubradirin as an ansamycin antibiotic from Streptomyces achromogenes var. rubradiris NRRL3061. (Arch Microbiol. , 2008) Curator's comment: Rubradirin生合成clusterの報告。 RubR2(254aa): 30S Ribosomal protein modification 論文中に詳細な記述がない。 Family/Domain FD IPR000182 Curator's comment: [IPR000182] GCN5-related N-acetyltransferase (Domain) function; N-acetyltransferase activity
- rubR3 (Rubra_00090, AJ871581 24447-24671, +): putative translation initiation factor IF-1. 4.4 resistance
  PMID 18080113: Biosynthesis of rubradirin as an ansamycin antibiotic from Streptomyces achromogenes var. rubradiris NRRL3061. (Arch Microbiol. , 2008) Curator's comment: Rubradirin生合成clusterの報告。 RubR3(74aa): Translation initiation factor RubradirinはTranslationを阻害することで抗生物質として機能するので、このORFはResistanceに関与していると推測される。 Related Reference ACC P20458 PmId PMID 2496109: ( , ) Curator's comment: Blast 77th, id74%, 3e-21 Bacillus subtilis_infA Translation initiation factor IF-1 IF1-B-S13-S11-rpoH-L17 gene clusterのクローニング。promoterの解析。
- Rubra_00100 (AJ871581 24859-25854, +): putative amidase. 5.1 general function
  note: ORF3
  PMID 18080113: Biosynthesis of rubradirin as an ansamycin antibiotic from Streptomyces achromogenes var. rubradiris NRRL3061. (Arch Microbiol. , 2008) Curator's comment: Rubradirin生合成clusterの報告。 ORF3(333aa): Acetamidase 本文に詳細記載なし。 Related Reference ACC Q5I9D2 PmId PMID 16332774: L-selective amidase with extremely broad substrate specificity from Ochrobactrum anthropi NCIMB 40321. (Appl Environ Microbiol. , 2005) Curator's comment: 134th(Q5I9D2) 31%, 1e-18 Ochrobactrum anthropi_lamA L-amidase O.anthropi_native amidaseの精製、酵素活性の確認、基質特異性についての調査など。 二価金属イオン依存性。 Zn(2+)<<Mn(2+)<Mg(2+)の順で依存。 基質となるアミノ酸のレンジは広く、homodimerを形成。 N末アミノ酸シークエンス解析ならびに遺伝子クローニング・DNAシークエンス解析。 また、recombinant plasmidを作製し、E.coliにてタンパク発現。
- Rubra_00110 (AJ871581 26018-27583, +): aminocoumarin--carboxylic acid ligase amide synthetase. 3.4 other modification; EC 6.3.1.-
  note: ORF4
  PMID 18080113: Biosynthesis of rubradirin as an ansamycin antibiotic from Streptomyces achromogenes var. rubradiris NRRL3061. (Arch Microbiol. , 2008) PMID 21448870: Adenylate-forming enzymes of rubradirin biosynthesis: RubC1 is a bifunctional enzyme with aminocoumarin acyl ligase and tyrosine-activating domains. (Chembiochem. , 2011) Curator's comment: [PMID: 18080113](2008) Rubradirin生合成clusterの報告。 ORF4(521aa): Aminocoumarin ligase 本文に詳細記載なし。 --- [PMID:21448870](2011) aminocoumarin生合成、結合に関連するputative acyladenylate-forming enzymesの候補、Orf4, RubF6, RubC1を発現、精製して調査している。 Orf4 (55 kDa)は活性のあるaminocoumarin acyl ligaseである。 Rubradirin生合成において、Orf4と、RubC1のN末domainの両方がaminocoumarin acyl ligasesとして働くことができるかもしれない。 RubC1, C2, C3の並びはnovobiocin生合成clusterでのsingle operon NovHIJKLに似ていることから、RubC1のほうが効率的でありうる。 Related Reference ACC Q9L9F6 PmId PMID 10801869: Cloning, overexpression, and purification of novobiocic acid synthetase from Streptomyces spheroides NCIMB 11891. (J Biol Chem. , 2000) Curator's comment: 12th(Q9L9F6) 36%, 4e-70 Streptomyces sphaeroides_novL NovL Novobiocic acid synthetaseをコードするnovLをE.coliで発現、精製、活性測定。 3-dimethylallyl-4-hydroxybenzoic acid (ring A of novobiocin) と 3-amino-4,7-dihydroxy-8-methyl coumarin (ring B of novobiocin) の間のアミド結合の形成をATP-dependent reactionで触媒した。 また、ring A and ATPからのacyl adenylateの形成がATP-PP(i) exchange assayによって実証された。 すなわちNovLは、acyl adenylateのようなring Aの活性化と、引き続くacyl基のring Bのamino基への移動の両方を触媒した。 ACC Q2PC59 NITE Rubra_00310 PmId PMID 18080113: Biosynthesis of
- Rubra_00120 (AJ871581 27957-28952, +): putative methyltransferase. 3.2 modification methylation; EC 2.1.1.-
  note: ORF5
  PMID 18080113: Biosynthesis of rubradirin as an ansamycin antibiotic from Streptomyces achromogenes var. rubradiris NRRL3061. (Arch Microbiol. , 2008) Curator's comment: Rubradirin生合成clusterの報告。 table1>配列比較からのProposed function ORF5(209aa): Methyltransferase 本文に詳細記載なし。 Related Reference ACC Q7X2F7 NITE Gilvo_00070 PmId PMID 22800463: Roles of the synergistic reductive O-methyltransferase GilM and of O-methyltransferase GilMT in the gilvocarcin biosynthetic pathway. (J Am Chem Soc. , 2012) Curator's comment: Blast 29th, id41%, 7e-27, C末に部分hitしている。 Streptomyces griseoflavus_gilM Putative uncharacterized protein gilM [DoBISCUIT]oxidoreductase/C-12 O-methyltransferase GilMT and GilMの調査。 recombinant enzymesを使った合成中間体とのin vitro実験。 GilMT反応由来の産物5とGilMを反応させて産物を解析。 GilMはgilvocarcinsのtetracyclic coreを構築するために一連の反応を触媒する。 産物5 ↓quinone還元 ↓hemiacetal形成 demethyl-defuco-pregilvocarcin M ↓O-methylation defuco-pregilvocarcin M 「GilMはGilRの反応によるFADH2供給を受けて還元的触媒を媒介する。 GilMの反応により、FADH2はGilRのためのFADへとリサイクルされる。」 と仮定し、defuco-gilvocarcin Mの産生量が産物5 + GilMより、産物5 + GilM + GilRで10倍増えることから、GilMはGilRと相乗的に働くことが確認されたと述べている。 この珍しい相乗効果により、polyketide由来defuco-gilvocarcin chromphoreの生合成は最終的に完了する。 defuco-pregilvocarcin M ↓GilR: FAD-dependent oxidoreductase defuco-gilvocarcin M
- Rubra_00130 (AJ871581 29116-29739, +): putative methyltransferase. 3.2 modification methylation; EC 2.1.1.-
  note: ORF6
  PMID 18080113: Biosynthesis of rubradirin as an ansamycin antibiotic from Streptomyces achromogenes var. rubradiris NRRL3061. (Arch Microbiol. , 2008) Curator's comment: Rubradirin生合成clusterの報告。 table1>配列比較からのProposed function ORF6(207aa): Methyltransferase 本文に詳細記載なし Related Reference ACC Q7X2F7 NITE Gilvo_00070 PmId PMID 22800463: Roles of the synergistic reductive O-methyltransferase GilM and of O-methyltransferase GilMT in the gilvocarcin biosynthetic pathway. (J Am Chem Soc. , 2012) Curator's comment: Blast 33rd, id37%, 3e-21 Streptomyces griseoflavus_gilM Putative uncharacterized protein gilM [DoBISCUIT]oxidoreductase/C-12 O-methyltransferase GilMT and GilMの調査。 recombinant enzymesを使った合成中間体とのin vitro実験。 GilMT反応由来の産物5とGilMを反応させて産物を解析。 GilMはgilvocarcinsのtetracyclic coreを構築するために一連の反応を触媒する。 産物5 ↓quinone還元 ↓hemiacetal形成 demethyl-defuco-pregilvocarcin M ↓O-methylation defuco-pregilvocarcin M 「GilMはGilRの反応によるFADH2供給を受けて還元的触媒を媒介する。 GilMの反応により、FADH2はGilRのためのFADへとリサイクルされる。」 と仮定し、defuco-gilvocarcin Mの産生量が産物5 + GilMより、産物5 + GilM + GilRで10倍増えることから、GilMはGilRと相乗的に働くことが確認されたと述べている。 この珍しい相乗効果により、polyketide由来defuco-gilvocarcin chromphoreの生合成は最終的に完了する。 defuco-pregilvocarcin M ↓GilR: FAD-dependent oxidoreductase defuco-gilvocarcin M
- rubK (Rubra_00140, AJ871581 29902-31062, +): putative 3-amino-5-hydroxybenzoic acid synthase/UDP-3-keto-D-glucose aminotransferase putative AHBA synthase/UDP-3-keto-D-glucose aminotransferase. AHBA; 2.2 modification addition of starter unit; EC 4.2.1.144
  PMID 18080113: Biosynthesis of rubradirin as an ansamycin antibiotic from Streptomyces achromogenes var. rubradiris NRRL3061. (Arch Microbiol. , 2008) Curator's comment: Rubradirin生合成clusterの報告。 配列比較からのProposed function RubK(386aa): AHBA synthase rifamycin産生株で見つかっているAHBA biosynthetic genes, rifK, L, M, N, G, H, and Jの産物と高度な相同性を示す(rubNを除く)6つの遺伝子がrubradirin生合成gene clusterにある。 rubK, rubL, rubM, and rubNはsingle operon。 Related Reference ACC O52552 NITE Rifam_00310 PmId PMID 9497318: 3-Amino-5-hydroxybenzoic acid synthase, the terminal enzyme in the formation of the precursor of mC7N units in rifamycin and related antibiotics. (J Biol Chem. , 1998) PMID 10433690: Crystal structure of 3-amino-5-hydroxybenzoic acid (AHBA) synthase. (Biochemistry. , 1999) PMID 12207505: Characterization of the early stage aminoshikimate pathway in the formation of 3-amino-5-hydroxybenzoic acid: the RifN protein specifically converts kanosamine into kanosamine 6-phosphate. (J Am Chem Soc. , 2002) PMID 21081954: The biosynthesis of 3-amino-5-hydroxybenzoic acid (AHBA), the precursor of mC7N units in ansamycin and mitomycin antibiotics: a review. (J Antibiot (Tokyo). , 2011) Curator's comment: 6th, id75%, 1e-163 Amycolatopsis mediterranei_rifK RifK [Rifam_00310]AHBA synthase/UDP-3-ketoglucose aminotransferase --- [PMID: 9497318](1998) S699株使用。 gene name表記なし。AHBA synthase配列記載あり、このORFに一致。 また、rifamycin cluster報告論文[PMID: 9512878]でも引用されている。 AHBA synthaseをA.mediterraneiから精製、クローニング、シークエンス、E.coliで過剰発現、recombina
- rubL (Rubra_00150, AJ871581 31059-32153, +): putative UDP-glucose C-3 dehydrogenase. AHBA; 2.2 modification addition of starter unit
  PMID 18080113: Biosynthesis of rubradirin as an ansamycin antibiotic from Streptomyces achromogenes var. rubradiris NRRL3061. (Arch Microbiol. , 2008) Curator's comment: Rubradirin生合成clusterの報告。 配列比較からのProposed function RubL: Oxidoreductase rifamycin産生株で見つかっているAHBA biosynthetic genes, rifK, L, M, N, G, H, and Jの産物と高度な相同性を示す(rubNを除く)6つの遺伝子がrubradirin生合成gene clusterにある。 rubK, rubL, rubM, and rubNはsingle operon。 Related Reference ACC Q7BUE1 NITE Rifam_00320 PmId PMID 11278540: Mutational analysis and reconstituted expression of the biosynthetic genes involved in the formation of 3-amino-5-hydroxybenzoic acid, the starter unit of rifamycin biosynthesis in amycolatopsis Mediterranei S699. (J Biol Chem. , 2001) PMID 12207504: Kanosamine biosynthesis: a likely source of the aminoshikimate pathway's nitrogen atom. (J Am Chem Soc. , 2002) PMID 12207505: Characterization of the early stage aminoshikimate pathway in the formation of 3-amino-5-hydroxybenzoic acid: the RifN protein specifically converts kanosamine into kanosamine 6-phosphate. (J Am Chem Soc. , 2002) PMID 21081954: The biosynthesis of 3-amino-5-hydroxybenzoic acid (AHBA), the precursor of mC7N units in ansamycin and mitomycin antibiotics: a review. (J Antibiot (Tokyo). , 2011) Curator's comment: 2nd, 58%, 1e-101 Amycolatopsis mediterranei _rifL RifL [Rifam_00320]UDP-glucose C-3 dehydrogenase --- [PMID: 11278540](2001) rifamycinと関連ansamycinsのPKS starter 3-amino-5-hydroxybenzoic acid (AHBA)の生合成経路について調査。関連遺伝子の不活化、異種性発現、中間体を基質
- rubM (Rubra_00160, AJ871581 32153-32818, +): putative hydrolase. AHBA; 2.2 modification addition of starter unit
  PMID 18080113: Biosynthesis of rubradirin as an ansamycin antibiotic from Streptomyces achromogenes var. rubradiris NRRL3061. (Arch Microbiol. , 2008) Curator's comment: Rubradirin生合成clusterの報告。 配列比較からのProposed function RubM(221aa): Phosphatase rifamycin産生株で見つかっているAHBA biosynthetic genes, rifK, L, M, N, G, H, and Jの産物と高度な相同性を示す(rubNを除く)6つの遺伝子がrubradirin生合成gene clusterにある。 rubK, rubL, rubM, and rubNはsingle operon。 Related Reference ACC O52553 NITE Rifam_00330 PmId PMID 11278540: Mutational analysis and reconstituted expression of the biosynthetic genes involved in the formation of 3-amino-5-hydroxybenzoic acid, the starter unit of rifamycin biosynthesis in amycolatopsis Mediterranei S699. (J Biol Chem. , 2001) PMID 12207505: Characterization of the early stage aminoshikimate pathway in the formation of 3-amino-5-hydroxybenzoic acid: the RifN protein specifically converts kanosamine into kanosamine 6-phosphate. (J Am Chem Soc. , 2002) Curator's comment: 7th, 70%, 6e-69 Amycolatopsis mediterranei_rifM RifM [Rifam_00330]putative hydrolase --- [PMID: 11278540](2001) rifamycinと関連ansamycinsのPKS starter 3-amino-5-hydroxybenzoic acid (AHBA)の生合成経路について調査。関連遺伝子の不活化、異種性発現、中間体を基質とした反応確認など。 RifM: phosphatase rifMは、PKSのstarter unitであるAHBAの合成に必要十分な7genes(rifG, H, J, K, L, M, N)のひとつだが、rifH, G, Jと異なりshikimate pathway関連遺伝子には似ていない。 rifM mutantの実験から、AHBA生合成の早期段階で作用し、aminoDAHP形成か、それより前で関与することが示唆されている。 --- [PMID: 12207505](2002) A.mediterraneiのrifN mutantは、rifLとrifMのmutant両方を相補してrifamycin B産生を回復すること
- rubN (Rubra_00170, AJ871581 32815-33738, +): putative kanosamine kinase. AHBA; 2.2 modification addition of starter unit
  PMID 18080113: Biosynthesis of rubradirin as an ansamycin antibiotic from Streptomyces achromogenes var. rubradiris NRRL3061. (Arch Microbiol. , 2008) Curator's comment: Rubradirin生合成clusterの報告。 配列比較からのProposed function RubN(307aa): Kinase rifamycin産生株で見つかっているAHBA biosynthetic genes, rifK, L, M, N, G, H, and Jの産物と高度な相同性を示す(rubNを除く)6つの遺伝子がrubradirin生合成gene clusterにある。 rubK, rubL, rubM, and rubNはsingle operon。 -- rubN以外がAHBA合成rif genesに高い相同性があると言われているが、RubN vs. RifNも他のものに比べれば劣るがかなり有意に相同性がある(id49%)。 Related Reference ACC O52554 NITE Rifam_00340 PmId PMID 11278540: Mutational analysis and reconstituted expression of the biosynthetic genes involved in the formation of 3-amino-5-hydroxybenzoic acid, the starter unit of rifamycin biosynthesis in amycolatopsis Mediterranei S699. (J Biol Chem. , 2001) PMID 12207505: Characterization of the early stage aminoshikimate pathway in the formation of 3-amino-5-hydroxybenzoic acid: the RifN protein specifically converts kanosamine into kanosamine 6-phosphate. (J Am Chem Soc. , 2002) Curator's comment: 17th, 49%, 4e-35 Amycolatopsis mediterranei_rifN RifN [Rifam_00340]kanosamine kinase --- [PMID: 11278540](2001) rifamycinと関連ansamycinsのPKS starter 3-amino-5-hydroxybenzoic acid (AHBA)の生合成経路について調査。関連遺伝子の不活化、異種性発現、中間体を基質とした反応確認など。 どちらもRifN: kinase rifNは、PKSのstarter unitであるAHBAの合成に必要十分な7genes(rifG, H, J, K, L, M, N)のひとつだが、rifH, G, Jと異なりshikimate pathway関連遺伝子には似ていない。 rifN mutantの実験から、AHBA生合成の早期段階で作用し、aminoDAHP形成か、それより前で関与することが示唆されている。 --- [PMID: 122
- rubG1 (Rubra_00180, AJ871581 34709-33777, -): glycosyltransferase family protein. 5.2 function unknown
  PMID 18080113: Biosynthesis of rubradirin as an ansamycin antibiotic from Streptomyces achromogenes var. rubradiris NRRL3061. (Arch Microbiol. , 2008) Curator's comment: Rubradirin生合成clusterの報告。 table1>配列比較からのProposed function RubG1(310aa): Glycosyltransferase 2つのglycosyltransferase analogues RubG1 and G2がrub gene clusterで検出された。RubG2はmutantが作成されて実験的に機能が確かめられているが、RubG1はされておらず詳細不明。 Family/Domain FD IPR004276 Curator's comment: [IPR004276] Glycosyl transferase, family 28 (Domain) Function: transferase activity, transferring hexosyl groups
- Rub7 (Rubra_00190, AJ871581 38087-34797, -): hypothetical protein. 5.4 hypothetical protein
  PMID 18080113: Biosynthesis of rubradirin as an ansamycin antibiotic from Streptomyces achromogenes var. rubradiris NRRL3061. (Arch Microbiol. , 2008) Curator's comment: Rubradirin生合成clusterの報告。 table1>配列比較からのProposed function ORF7(1096aa): Rhs core protein 本文に詳細記載なし
- Rubra_00200 (AJ871581 39045-38203, -): hypothetical protein. 5.4 hypothetical protein
  note: ORF8
  PMID 18080113: Biosynthesis of rubradirin as an ansamycin antibiotic from Streptomyces achromogenes var. rubradiris NRRL3061. (Arch Microbiol. , 2008) Curator's comment: Rubradirin生合成clusterの報告。 配列比較からのProposed function ORF8(280aa): SnoK 本文に詳細記載なし --- SnoK(Q9RN60) blast search Rubra_00250 1e-06 47.8 26.91 Rubra_00200 1e-04 41.2 25.31 <this ORF Related Reference ACC Q2PC65 NITE Rubra_00250 PmId PMID 18080113: Biosynthesis of rubradirin as an ansamycin antibiotic from Streptomyces achromogenes var. rubradiris NRRL3061. (Arch Microbiol. , 2008) Curator's comment: 2nd, id63%, 2e-94 Rubradirin生合成cluster内homolog RubF1(265aa): SnoK 本文に詳細記載なし